Vitamin K 1
Homo sapiens, Comparative Toxicogenomics Database, MeSH D010837

Vitamin K 1 deficiency results in increased expression of protein modified form:
- F2 (PMID 2821104)

Vitamin K 1 results in increased expression of mRNA:
- FOS (PMID 19273458)

Vitamin K 1 results in increased expression of protein:
- MGP (PMID 31639794)

Interactions in context:
- [Sorafenib co-treated with Vitamin K 1] results in decreased expression of BCL2 protein (PMID 20301194)
- [Sorafenib co-treated with Vitamin K 1] results in increased cleavage of BID protein (PMID 20301194)
- [Sorafenib co-treated with Vitamin K 1] results in increased cleavage of CASP3 protein (PMID 20301194)
- [Sorafenib co-treated with Vitamin K 1] results in increased cleavage of CASP8 protein (PMID 20301194)
- CYP4F2 gene polymorphism results in decreased metabolism of Vitamin K 1 (PMID 22417713)
- CYP4F2 gene SNP affects the abundance of Vitamin K 1 (PMID 25747538)
- CYP4F2 protein results in increased oxidation of Vitamin K 1 (PMID 19297519)
- [VKORC1L1 protein results in increased reduction of Vitamin K 1] which results in increased carboxylation of and results in increased activity of F9 protein (PMID 29581108)
- [VKORC1 protein results in increased reduction of Vitamin K 1] which results in increased carboxylation of and results in increased activity of F9 protein (PMID 29581108)
- pyrazolanthrone inhibits the reaction [[Sorafenib co-treated with Vitamin K 1] results in increased expression of FASLG protein] (PMID 20301194)
- [Sorafenib co-treated with Vitamin K 1] results in increased expression of FASLG protein (PMID 20301194)
- Vitamin K 1 inhibits the reaction [GSTP1 protein results in increased metabolism of 1-chloro-2,4-dinitrobenzene-glutathione conjugate] (PMID 23769903)
- pyrazolanthrone inhibits the reaction [[Sorafenib co-treated with Vitamin K 1] results in increased phosphorylation of JUN protein] (PMID 20301194)
- [Sorafenib co-treated with Vitamin K 1] results in increased phosphorylation of JUN protein (PMID 20301194)
- [Sorafenib co-treated with Vitamin K 1] results in decreased phosphorylation of MAPK1 protein (PMID 20301194)
- [Sorafenib co-treated with Vitamin K 1] results in decreased phosphorylation of MAPK3 protein (PMID 20301194)
- 4-hydroxycoumarin inhibits the reaction [VKORC1 protein results in increased reduction of Vitamin K 1] (PMID 29581108)
- Acenocoumarol inhibits the reaction [VKORC1 protein results in increased reduction of Vitamin K 1] (PMID 29581108)
- bromadiolone inhibits the reaction [VKORC1 protein results in increased reduction of Vitamin K 1] (PMID 29581108)
- bromfenacoum inhibits the reaction [VKORC1 protein results in increased reduction of Vitamin K 1] (PMID 29581108)
- coumachlor inhibits the reaction [VKORC1 protein results in increased reduction of Vitamin K 1] (PMID 29581108)
- coumatetralyl inhibits the reaction [VKORC1 protein results in increased reduction of Vitamin K 1] (PMID 29581108)
- Dicumarol inhibits the reaction [VKORC1 protein results in increased reduction of Vitamin K 1] (PMID 29581108)
- ferulenol inhibits the reaction [VKORC1 protein results in increased reduction of Vitamin K 1] (PMID 29581108)
- fluindione inhibits the reaction [VKORC1 protein results in increased reduction of Vitamin K 1] (PMID 29581108)
- Phenindione inhibits the reaction [VKORC1 protein results in increased reduction of Vitamin K 1] (PMID 29581108)
- Phenprocoumon inhibits the reaction [VKORC1 protein results in increased reduction of Vitamin K 1] (PMID 29581108)
- VKORC1 protein results in increased reduction of Vitamin K 1 (PMID 29581108)
- Warfarin inhibits the reaction [VKORC1 protein results in increased reduction of Vitamin K 1] (PMID 29581108)
- 4-hydroxycoumarin inhibits the reaction [VKORC1L1 protein results in increased reduction of Vitamin K 1] (PMID 29581108)
- Acenocoumarol inhibits the reaction [VKORC1L1 protein results in increased reduction of Vitamin K 1] (PMID 29581108)
- bromadiolone inhibits the reaction [VKORC1L1 protein results in increased reduction of Vitamin K 1] (PMID 29581108)
- bromfenacoum inhibits the reaction [VKORC1L1 protein results in increased reduction of Vitamin K 1] (PMID 29581108)
- coumachlor inhibits the reaction [VKORC1L1 protein results in increased reduction of Vitamin K 1] (PMID 29581108)
- coumatetralyl inhibits the reaction [VKORC1L1 protein results in increased reduction of Vitamin K 1] (PMID 29581108)
- Dicumarol inhibits the reaction [VKORC1L1 protein results in increased reduction of Vitamin K 1] (PMID 29581108)
- ferulenol inhibits the reaction [VKORC1L1 protein results in increased reduction of Vitamin K 1] (PMID 29581108)
- fluindione inhibits the reaction [VKORC1L1 protein results in increased reduction of Vitamin K 1] (PMID 29581108)
- Phenindione inhibits the reaction [VKORC1L1 protein results in increased reduction of Vitamin K 1] (PMID 29581108)
- Phenprocoumon inhibits the reaction [VKORC1L1 protein results in increased reduction of Vitamin K 1] (PMID 29581108)
- VKORC1L1 protein results in increased reduction of Vitamin K 1 (PMID 29581108)
- Warfarin inhibits the reaction [VKORC1L1 protein results in increased reduction of Vitamin K 1] (PMID 29581108)

Effects on cell and tissue processes:
- pyrazolanthrone inhibits the reaction [[Sorafenib co-treated with Vitamin K 1] results in increased apoptotic process], in Pancreas, Cell Line, Tumor (PMID 20301194)
- [Sorafenib co-treated with Vitamin K 1] results in increased apoptotic process, in Pancreas, Cell Line, Tumor (PMID 20301194)
- Vitamin K 1 inhibits the reaction [Warfarin promotes the reaction [Calcium Oxalate results in increased apoptotic process]], in Kidney Tubules, Proximal, Cell Line, Transformed (PMID 31639794)
- [Sorafenib co-treated with Vitamin K 1] results in decreased cell population proliferation, in Pancreas, Cell Line, Tumor (PMID 20301194)
- Vitamin K 1 inhibits the reaction [[Warfarin co-treated with Calcium Oxalate] results in decreased cellular metabolic process], in Kidney Tubules, Proximal, Cell Line, Transformed (PMID 31639794)
- MGP protein affects the reaction [Vitamin K 1 inhibits the reaction [[Calcium Oxalate affects monoatomic ion homeostasis] which results in increased abundance of Calcium]], in Kidney Tubules, Proximal, Cell Line, Transformed (PMID 31639794)
- Vitamin K 1 inhibits the reaction [[Calcium Oxalate affects monoatomic ion homeostasis] which results in increased abundance of Calcium], in Kidney Tubules, Proximal, Cell Line, Transformed (PMID 31639794)
- Vitamin K 1 inhibits the reaction [Warfarin promotes the reaction [[Calcium Oxalate affects monoatomic ion homeostasis] which results in increased abundance of Calcium]], in Kidney Tubules, Proximal, Cell Line, Transformed (PMID 31639794)
